8-hydroxyadenine:NAD+ oxidoreductase
KEGG reaction R12988

Equation
8-Hydroxyadenine + NAD+ + H2O <=> 2,8-Dihydroxyadenine + NADH + H+

Compounds
- H2O (C00001, H2O)
- NAD+ (C00003, C21H28N7O14P2)
- NADH (C00004, C21H29N7O14P2)
- H+ (C00080, H)
- 8-Hydroxyadenine (C22499, C5H5N5O)
- 2,8-Dihydroxyadenine (C22500, C5H5N5O2)

Substrate-product pairs
- 8-Hydroxyadenine / 2,8-Dihydroxyadenine (RC03569)

Pathways
- Purine metabolism (map00230)

Enzymes
- xanthine dehydrogenase (EC 1.17.1.4)

Orthologs
- xanthine dehydrogenase/oxidase (XDH, K00106): human XDH; Arabidopsis XDH1, XDH2
